Pathway figure: Biosynthesis pathways to produce the sterols used by bees in plants and engineered yeast
Paper: Engineered yeast provides rare but essential pollen sterols for honeybees. Elynor Moore, et al. Nature. 2025 Aug 20;646(8084). PMC12507675, F2
Automatic matches of the figure's words to Homo sapiens gene names (unchecked): CAMP

Caption: a, Schematic of the sterol biosynthesis pathway from mevalonate (MVA) in yeast and plants. The late steps in the pathways and the enzymes that catalyse these reactions are indicated: ERG3 (Enzyme Commission (EC) number EC 1.14.21.6), C-5 desaturation; ERG5 (EC 1.14.19.41), C-22 desaturation; ERG4 (EC 1.3.1.71), Δ24 reduction; SSR2 (EC 1.3.1.72), Δ24(25) reduction; TtSTC1 (EC 4.2.1.123), T. thermophilia squalene-tetrahymanol cyclase; DWF5 (EC 1.3.1.21), Δ7 reduction; DWF1 or SSR1 (EC 1.3.1.72), Δ24(28) reduction; SMT2 (EC 2.1.1.143), C-28 methylation; CYP710A1, C-22 desaturation. A cross indicates a deleted gene, whereas an underline indicates a heterologous gene. b, Gene edits used to create Y. lipolytica strains capable of producing non-native sterols that are tailored for honeybees. CqSMT, SMT from C. quinoa; SlSSR2, SSR2 from S. lycopersicum; StSSR1, SSR1 from S. tuberosum; TspDWF5, DWF5 from Tetraselmis sp
